SLC6A5+SHMT1
Organism: Homo sapiens

Receptors in cell-cell communication lists:
1. GLRA1+GLRB: listed by CellChatDB v2; Glycine signalling; non-protein signaling; PMID 9131721
2. GLRA2 (Glycine receptor subunit alpha-2): listed by CellChatDB v2; Glycine signalling; non-protein signaling; PMID 9131721